Reaction: an L-alpha-amino acid (MNXM381) + O2 (MNXM735438) + H2O (WATER) = NH4(+) (MNXM729302) + a 2-oxocarboxylate (MNXM730322) + H2O2 (MNXM732620)
Not balanced or not checked.
Compounds:
- an L-alpha-amino acid (MNXM381; chebi:59869), C2H4NO2*, charge 0, SMILES [*][C@H]([NH3+])C(=O)[O-]
- O2 (MNXM735438; chebi:15379), O2, charge 0, SMILES O=O
- H2O (WATER; mnx:WATER), H2O, charge 0, SMILES [H]O[H]
- NH4(+) (MNXM729302; chebi:28938), H4N, charge 1, SMILES [H][N+]([H])([H])[H]
- a 2-oxocarboxylate (MNXM730322; chebi:35179), C2O3*, charge -1, SMILES [*]C(=O)C(=O)[O-]
- H2O2 (MNXM732620; chebi:16240), H2O2, charge 0, SMILES [H]OO[H]

The same reaction in each source database:
- Rhea: an L-alpha-amino acid + O2 + H2O = a 2-oxocarboxylate + H2O2 + NH4(+)

Names: L-amino-acid oxidase
EC numbers: 1.4.3.2 (L-amino-acid oxidase)
Source identifiers: Rhea 13781
MetaNetX MNXR165624
